Relations of Homo sapiens TMEM14EP in Comparative Toxicogenomics Database, through Pathway Commons

TMEM14EP is affected by Lactic Acid [PMID 30851411]; aflatoxin B1 [PMID 27153756]; sunitinib [PMID 31533062]; titanium dioxide [PMID 34973136].